Category: aquaporins
Organism: Homo sapiens
Source: Surfaceome, functional category of intercellular communication
Parent category: transporter

Members (8):
- AQP1, AQP10, AQP2, AQP4, AQP5, AQP8, AQP9, MIP